Drug: Lidorestat (USAN)
KEGG drug D03803

Properties
* Formula: C18H11F3N2O2S. H2O
* Exact mass: 394.0599
* Mol weight: 394.37

Efficacy
* Hypoglycemic, Aldose reductase inhibitor

Targets
* AKR1B1

Pathways of the targets
* Fructose and mannose metabolism (hsa00051)
* Galactose metabolism (hsa00052)

Class
* Antidiabetic agent
* DG01882  Aldose reductase inhibitor

Classification
* Drug groups > Antidiabetic agent > DG01882  Aldose reductase inhibitor
* Target-based classification of drugs > Enzymes > Oxidoreductases (EC1) > Dehydrogenases > AKR1B1

Comment
* Treatment of diabetic complications, including neuropathy, retinopathy cataracts, nephropathy

Cross-references
* PubChem: 17397891
* LigandBox: D03803
